Reactions recorded in ECMDB (Escherichia coli K-12 MG1655)

Cis-2-Chloro-4-carboxymethylenebut-2-en-1,4-olide + Water <=> 2-Chloromaleylacetate (R05511)
D-Gal alpha 1->6D-Gal alpha 1->6D-Glucose + Water <=> D-Galactose + Melibiose (R05549)
4-Amino-4-deoxychorismate <=> p-Aminobenzoic acid + Pyruvic acid (R05553)
Ureidoglycine + Water <=> (S)-Ureidoglycolic acid + Ammonia (R05554)
Galactitol + Protein N(pi)-phospho-L-histidine <=> Galactitol 1-phosphate + Protein histidine (R05570)
(R)-3-Hydroxyoctadecanoyl-[acyl-carrier protein] => Water + trans-octadec-2-enoyl-[acyl-carrier protein] (PMID 21988831)
3-Hydroxybutanoyl-CoA + NADP <=> Acetoacetyl-CoA + NADPH + Hydrogen ion (R05576)
tRNA(Asp) + L-Aspartic acid + Adenosine triphosphate <=> L-Aspartyl-tRNA(Asp) + Pyrophosphate + Adenosine monophosphate (R05577)
tRNA(Glu) + L-Glutamate + Adenosine triphosphate <=> L-Glutamyl-tRNA(Glu) + Pyrophosphate + Adenosine monophosphate (R05578)
Crotonoyl-CoA + Water <=> 3-Hydroxybutanoyl-CoA (R05595)
D-Galactarate + Galactaric acid <=> 5-Dehydro-4-deoxy-D-glucarate + Water (R05608)
2-octaprenyl-3-methyl-5-hydroxy-6-methoxy-1,4-benzoquinone + S-Adenosylmethionine <=> Ubiquinone-8 + S-Adenosylhomocysteine (R05614)
Octaprenyl diphosphate + 4-Hydroxybenzoic acid <=> 3-Octaprenyl-4-hydroxybenzoate + Pyrophosphate (R05615)
(R)-3-Hydroxyoctanoyl-[acyl-carrier protein] => Water + trans-Oct-2-enoyl-[acyl-carrier protein] (PMID 21988831)
1,4-Dihydroxy-2-naphthoic acid + Octaprenyl diphosphate <=> 2-Demethylmenaquinone 8 + Pyrophosphate + Carbon dioxide (R05617)
di-trans,poly-cis-Undecaprenyl diphosphate + Water + Undecaprenyl diphosphate <=> Di-trans,poly-cis-undecaprenyl phosphate + Phosphate (R05627)
UDP-N-Acetylmuramoyl-L-alanyl-D-glutamyl-L-lysyl-D-alanyl-D-alanine + Di-trans,poly-cis-undecaprenyl phosphate + UDP-Mur2Ac(oyl-L-Ala-gamma-D-Glu-L-Lys-D-Ala-D-Ala) <=> Uridine 5'-monophosphate + MurAc(oyl-L-Ala-D-gamma-Glu-L-Lys-D-Ala-D-Ala)-diphospho-undecaprenol + Mur2Ac(oyl-L-Ala-gamma-D-Glu-L-Lys-D-Ala-D-Ala)-diphosphoundecaprenol (R05629)
UDP-N-Acetylmuramoyl-L-alanyl-D-glutamyl-6-carboxy-L-lysyl-D-alanyl-D-alanine + Di-trans,poly-cis-undecaprenyl phosphate <=> Uridine 5'-monophosphate + Undecaprenyl-diphospho-N-acetylmuramoyl-L-alanyl-D-glutamyl-meso-2,6-diaminopimeloyl-D-alanyl-D-alanine (R05630)
2-C-Methyl-D-erythritol-4-phosphate + Cytidine triphosphate <=> 4-(Cytidine 5'-diphospho)-2-C-methyl-D-erythritol + Pyrophosphate (R05633)
4-(Cytidine 5'-diphospho)-2-C-methyl-D-erythritol + Adenosine triphosphate <=> 2-Phospho-4-(cytidine 5'-diphospho)-2-C-methyl-D-erythritol + ADP (R05634)
Pyruvic acid + D-Glyceraldehyde 3-phosphate <=> 1-Deoxy-D-xylulose 5-phosphate + Carbon dioxide (R05636)
Adenosine triphosphate + D-Glycero-D-manno-heptose 1-phosphate <=> Pyrophosphate + ADP-D-Glycero-D-manno-heptose (R05644)
(R)-3-Hydroxytetradecanoyl-[acyl-carrier protein] => Water + trans-Tetradec-2-enoyl-[acyl-carrier protein] (PMID 21988831)
Adenosine triphosphate + D-glycero-beta-D-manno-Heptose 7-phosphate + D-glycero-beta-D-manno-heptose 7-phosphate <=> ADP + D-Glycero-D-manno-heptose 1,7-bisphosphate (R05646)
MurAc(oyl-L-Ala-D-gamma-Glu-L-Lys-D-Ala-D-Ala)-diphospho-undecaprenol + Uridine diphosphate-N-acetylglucosamine <=> Undecaprenyl-diphospho-N-acetylmuramoyl-(N-acetylglucosamine)-L-alanyl-gamma-D-glutamyl-L-lysyl-D-alanyl-D-alanine + Uridine 5'-diphosphate (R05662)
O-Phospho-4-hydroxy-L-threonine + NAD <=> 2-Amino-3-oxo-4-phosphonooxybutyrate + NADH + Hydrogen ion (R05681)
L-Idonate + NADP <=> 5-Dehydro-D-gluconate + NADPH + Hydrogen ion (R05684)
2-C-Methyl-D-erythritol-4-phosphate + NADP <=> 1-Deoxy-D-xylulose 5-phosphate + NADPH + Hydrogen ion (R05688)
GDP-L-Fucose + NADP <=> GDP-4-Dehydro-6-deoxy-D-mannose + NADPH + Hydrogen ion (R05692)
FMNH + NAD <=> Flavin Mononucleotide + NADH + Hydrogen ion (R05705)
FMNH + NADP <=> Flavin Mononucleotide + NADPH + Hydrogen ion (R05706)
Ammonia + 2 Water + 6 Ferricytochrome c + Ferricytochrome c <=> Nitrite + 6 Ferrocytochrome c + 6 Hydrogen ion + Ferrocytochrome c (R05712; PMID 22102590)
R-3-hydroxypalmitoyl-[acyl-carrier protein] => Water + trans-Hexadec-2-enoyl-[acyl-carrier protein] (PMID 21988831)
2-(alpha-D-Mannosyl)-3-phosphoglycerate + Water + 2(alpha-D-mannosyl)-3-phosphoglycerate <=> 2(alpha-D-Mannosyl)-D-glycerate + Phosphate (R05790)
Protein N(pi)-phospho-L-histidine + Sorbitol <=> Protein histidine + Sorbitol-6-phosphate (R05820)
3-Amino-2-oxopropyl phosphate + 1-Deoxy-D-xylulose 5-phosphate <=> Pyridoxine 5'-phosphate + Phosphate + 2 Water (R05838)
2-Hydroxy-cis-hex-2,4-dienoate + Water <=> 4-Hydroxy-2-oxohexanoic acid (R05864)
1-Hydroxy-2-methyl-2-butenyl 4-diphosphate + NADPH + Hydrogen ion <=> Isopentenyl pyrophosphate + NADP + Water (R05884)
Water + Globotriaosylceramide <=> D-Galactose + Lactosylceramide (R05961)
Water + Globoside <=> N-Acetyl-b-D-galactosamine + Globotriaosylceramide (R05963)
GM2 + Water <=> GM3 + N-Acetyl-b-D-galactosamine (R06004)
Neohancoside D + Water <=> D-Fructose + D-Glucose (R06087)
Neohancoside D + Water <=> beta-D-Fructose + alpha-D-Glucose (R06088)
Melibiose + Water <=> D-Galactose + D-Glucose (R01101)
Water + Trehalose 6-phosphate <=> D-Glucose + D-Hexose 6-phosphate (R06113)
Lactose + Water <=> D-Glucose + D-Galactose (R06114)
2-octaprenyl-3-methyl-6-methoxy-1,4-benzoquinone + Oxygen + NADPH + Hydrogen ion <=> 2-octaprenyl-3-methyl-5-hydroxy-6-methoxy-1,4-benzoquinone + NADP + Water (R06146)
Methylamine + Oxygen + Water <=> Formaldehyde + Ammonia + Hydrogen peroxide (R06154)
L-Allothreonine <=> Glycine + Acetaldehyde (R06171)
Tartaric acid + NAD <=> 2-Hydroxy-3-oxosuccinate + NADH + Hydrogen ion (R06180)
1,4-beta-D-Glucan + Water <=> 1,4-beta-D-Glucan + Cellobiose (R06200)
Penicillin + Water <=> Penicilloic acid (R06363)
Hydrogen ion + Malonic semialdehyde + NADPH => 3-Hydroxypropanoate + NADP (R09289; PMID 22102590, 21988831)
alpha-Pinene + Reduced acceptor + Oxygen <=> Myrtenol + Water + Acceptor (R06401)
alpha-Pinene + Oxygen + 2 Hydrogen ion + 2 e- <=> Pinocarveol + Water (R06404)
cis-2-Methyl-5-isopropylhexa-2,5-dienoyl-CoA + Water <=> 3-Hydroxy-2,6-dimethyl-5-methylene-heptanoyl-CoA (R06411)
trans-2-Methyl-5-isopropylhexa-2,5-dienoyl-CoA + Water <=> 3-Hydroxy-2,6-dimethyl-5-methylene-heptanoyl-CoA (R06412)
Farnesyl pyrophosphate + 8 Isopentenyl pyrophosphate <=> di-trans,poly-cis-Undecaprenyl diphosphate + 8 Pyrophosphate + Undecaprenyl diphosphate (R06447)
Adenosyl cobinamide + Guanosine triphosphate <=> Adenosyl cobinamide phosphate + Guanosine diphosphate (R06558)
Aminofructose 6-phosphate + D-Ribose-5-phosphate <=> Iminoerythrose 4-phosphate + Sedoheptulose 7-phosphate (R06590)